L-leucine biosynthesis in Nitrobacter winogradskyi (strain ATCC 25391 / DSM 10237 / CIP 104748 / NCIMB 11846 / Nb-255)

Class: Amino-acid biosynthesis

Sub-pathway: L-leucine from 3-methyl-2-oxobutanoate
Step 1 of 4: 2-isopropylmalate synthase, gene leuA (Nwi_2338), UniProt Q3SQ49, EC 2.3.3.13
  3-methyl-2-oxobutanoate + acetyl-CoA + H2O = (2S)-2-isopropylmalate + CoA + H(+) [RHEA:21524]
  Cofactors: Mn(2+)
  Location: Cytoplasm
  Evidence for the pathway: by sequence model
Step 2 of 4: 3-isopropylmalate dehydratase large subunit, gene leuC (Nwi_2785), UniProt Q3SNV3, EC 4.2.1.33
  (2R,3S)-3-isopropylmalate = (2S)-2-isopropylmalate [RHEA:32287]
  Cofactors: [4Fe-4S] cluster
  Function: Catalyzes the isomerization between 2-isopropylmalate and 3-isopropylmalate, via the formation of 2-isopropylmaleate.
  Evidence for the pathway: by sequence model
Step 2 of 4: 3-isopropylmalate dehydratase small subunit, gene leuD (Nwi_2791), UniProt Q3SNU7, EC 4.2.1.33
  (2R,3S)-3-isopropylmalate = (2S)-2-isopropylmalate [RHEA:32287]
  Function: Catalyzes the isomerization between 2-isopropylmalate and 3-isopropylmalate, via the formation of 2-isopropylmaleate.
  Evidence for the pathway: by sequence model
Step 3 of 4: 3-isopropylmalate dehydrogenase, gene leuB (Nwi_2795), UniProt Q3SNU3, EC 1.1.1.85
  (2R,3S)-3-isopropylmalate + NAD(+) = 4-methyl-2-oxopentanoate + CO2 + NADH [RHEA:32271]
  Cofactors: Mg(2+), Mn(2+)
  Location: Cytoplasm
  Function: Catalyzes the oxidation of 3-carboxy-2-hydroxy-4-methylpentanoate (3-isopropylmalate) to 3-carboxy-4-methyl-2-oxopentanoate. The product decarboxylates to 4-methyl-2 oxopentanoate.
  Evidence for the pathway: by sequence model
